hsa-miR-627-5p
Mus musculus, miRTarBase

Content: experimentally tested microRNA to target interactions; genes are those of the organism named

Weak evidence from HITS-CLIP聽, PMID 24038734 (1):
- Slfn5 (schlafen 5)
